Organism: Homo sapiens
Source: TRRUST v2
Content: regulatory links found by sentence-based text mining and checked by hand

Activated targets (3):
- TGFB1 (transforming growth factor beta 1): PMID 19214138
- MET (MET proto-oncogene, receptor tyrosine kinase): PMID 15339794
- MYC (MYC proto-oncogene, bHLH transcription factor): PMID 15555279

Repressed targets (5):
- CDK1 (cyclin dependent kinase 1): PMID 15023526
- CDKN1A (cyclin dependent kinase inhibitor 1A): PMID 15555279
- CDKN2B (cyclin dependent kinase inhibitor 2B): PMID 15555279
- KRT14 (keratin 14): PMID 15023526
- TGFBR1 (transforming growth factor beta receptor 1): PMID 15221015

Targets, direction not stated (1):
- HMOX1 (heme oxygenase 1): PMID 11018038

Transcription factor: SMAD7 (SMAD family member 7)
